1-(4-methylphenyl)propane-2-amine
Homo sapiens, Comparative Toxicogenomics Database, MeSH C000592889

1-(4-methylphenyl)propane-2-amine analog results in increased activity of protein:
- SLC6A4 (PMID 33785354)
